RHEA:62168: N,N'-diacetylchitobiose non-reducing end deacetylase

Enzyme classification: EC 3.5.1.136, N,N'-diacetylchitobiose non-reducing end deacetylase
Equation: N,N'-diacetylchitobiose + H2O = beta-D-glucosaminyl-(1->4)-N-acetyl-D-glucosamine + acetate
Left side:
- N,N'-diacetylchitobiose: CHEBI:28681; formula C16H28N2O11, charge 0; SMILES CC(=O)N[C@H]1[C@H](O[C@H]2[C@H](O)[C@@H](NC(C)=O)C(O)O[C@@H]2CO)O[C@H](CO)[C@@H](O)[C@@H]1O
- H2O [water]: CHEBI:15377; formula H2O, charge 0; SMILES O
Right side:
- beta-D-glucosaminyl-(1->4)-N-acetyl-D-glucosamine [β-D-glucosaminyl-(1→4)-N-acetyl-D-glucosamine(1+)]: CHEBI:145478; formula C14H27N2O10, charge 1; SMILES CC(=O)N[C@H]1C(O)O[C@H](CO)[C@@H](O[C@@H]2O[C@H](CO)[C@@H](O)[C@H](O)[C@H]2[NH3+])[C@@H]1O
- acetate: CHEBI:30089; formula C2H3O2, charge -1; SMILES CC(=O)[O-]
Reaction SMILES (left to right): CC(=O)N[C@H]1[C@H](O[C@H]2[C@H](O)[C@@H](NC(C)=O)C(O)O[C@@H]2CO)O[C@H](CO)[C@@H](O)[C@@H]1O.[H]O[H]>>CC(=O)N[C@H]1C(O)O[C@H](CO)[C@@H](O[C@@H]2O[C@H](CO)[C@@H](O)[C@H](O)[C@H]2[NH3+])[C@@H]1O.CC(=O)[O-]
Status: approved, chemically balanced.
Gene Ontology function: GO:0052773 diacetylchitobiose deacetylase activity
Cross-references: EcoCyc RXN-12543; MetaCyc RXN-12543

Enzymes curated in Swiss-Prot (1 proteins, 1 organisms):
- Thermococcus kodakarensis (strain ATCC BAA-918 / JCM 12380 / KOD1) (Pyrococcus kodakaraensis (strain KOD1)): dac, Diacetylchitobiose deacetylase (Q6F4N1; experimental; PMID:15136574)

Literature: PMID:15136574, PMID:22713621
